L-lysinium(1+) (Homo sapiens): relations recorded in HumanCyc
Pathway Commons derived these pairs by rule from the database's reactions. Any PMIDs belong to those reactions, and may not test the pair.

L-lysinium(1+) is used to produce Glucoselysine; fructosyllysine(1+).
L-lysinium(1+) reacts with aldehydo-D-glucose; keto-D-fructose.